Steroid synthesis pathway
Pitfalls in the Diagnosis and Management of Hypercortisolism (Cushing Syndrome) in Humans; A Review of the Laboratory Medicine Perspective. Kade C. Flowers, et al. Diagnostics (Basel). 2023 Apr;13(8). PMC10137494, F2

Steroid synthesis pathway. Steroid hormones are mostly synthesised in the adrenal cortex, with some sex steroid steps occurring in the gonads (not demonstrated here) from cholesterol. The small changes and multiple steps result in a wide range of structurally similar end hormones and precursors, which can cross-react with both assays and in vivo receptors. Created with Biorender.com [13,14,15].

Candidate Homo sapiens genes, from OCR of the figure and alias matching: CYP21A2, CYP11B1, CYP11B2
